Reaction: Aldehydes (MNXM491164) + O2 (MNXM735438) + H2O (WATER) = Carboxylates (MNXM496984) + H2O2 (MNXM732620)
Not balanced or not checked.
Compounds:
- Aldehydes (MNXM491164; seedM:cpd22319), CHO*, charge 0, SMILES [*]C([H])=O
- O2 (MNXM735438; chebi:15379), O2, charge 0, SMILES O=O
- H2O (WATER; mnx:WATER), H2O, charge 0, SMILES [H]O[H]
- Carboxylates (MNXM496984; seedM:cpd26675), CHO2*, charge 0, SMILES [*]C(=O)O[H]
- H2O2 (MNXM732620; chebi:16240), H2O2, charge 0, SMILES [H]OO[H]

The same reaction in each source database:
- ModelSEED: H2O + O2 + Aldehydes = H2O2 + H+ + Carboxylates

Names: aldehyde oxidase; ALDEHYDE-OXIDASE-RXN.c; aldehyde:oxygen oxidoreductase; quinoline oxidase
EC numbers: 1.2.3.1 (aldehyde oxidase)
Source identifiers: ModelSEED rxn19117
MetaNetX MNXR175286
